Reaction: 3'-phosphoadenylyl sulfate (MNXM1104555) [side 1] = 3'-phosphoadenylyl sulfate (MNXM1104555) [side 2]
Mass and charge balanced. Transport between compartments.

The same reaction in each source database:
- BiGG: 3'-Phosphoadenylyl sulfate [cytosol] = 3'-Phosphoadenylyl sulfate [endoplasmic reticulum]
- BiGG: 3'-Phosphoadenylyl sulfate [cytosol] = 3'-Phosphoadenylyl sulfate [chloroplast]
- BiGG: 3'-Phosphoadenylyl sulfate [Golgi] = 3'-Phosphoadenylyl sulfate [cytosol]
- ModelSEED: 3-phosphoadenylylsulfate [inside] = 3-phosphoadenylylsulfate [outside]
- VMH: Phosphoadenosine phosphosulfate [endoplasmic reticulum] => Phosphoadenosine phosphosulfate [cytosol]
- VMH: Phosphoadenosine phosphosulfate [cytosol] => Phosphoadenosine phosphosulfate [Golgi]
- VMH: Phosphoadenosine phosphosulfate [cytosol] => Phosphoadenosine phosphosulfate [lysosome]

Names: 3-Phosphoadenylyl sulfate transport out of chloroplast into the cytosol; 3'-Phosphoadenylyl sufate Golgi transport; TR_met1037_c_p; TR_met1037_c_x

Source identifiers: BiGG PAPSitr, BiGG PAPSt_h, BiGG PAPStg, ModelSEED rxn32662, ModelSEED rxn32666, VMH PAPSitr, VMH PAPStg, VMH PAPStl
MetaNetX MNXR188617
